EC 2.7.6.5: GTP diphosphokinase (BRENDA) (part 1 of 2)
Reaction: ATP + GTP = AMP + guanosine 3'-diphosphate 5'-triphosphate
Class: Transferases > Transferring phosphorus-containing groups > Diphosphotransferases
Synonyms: (p)ppGpp synthase, (p)ppGpp synthetase, (p)ppGpp synthetase I, (p)ppGpp synthetase II, (p)ppGpp synthetase/hydrolase, alarmone synthetase, ATP-GTP 3'-diphosphotransferase, ATP:GTP 3'-pyrophosphotransferase, ATP:GTP pyrophosphoryl transferase, GPSI, GPSII, GTP pyrophosphokinase, guanosine 3',5'-polyphosphate synthase, guanosine 3',5'-polyphosphate synthetase, guanosine 5',3'-polyphosphate synthetase, guanosine pentaphosphate synthetase, ppGpp synthase I, Rel, Rel/Spo protein, RelA, RelMtb, RelMtb protein, RelSeq, SAS 1, SAS 2, SAS1, SF, small alarmone synthase 1, small alarmone synthase 2, small alarmone synthetase 1, stringent factor, YjbM, YwaC
BRENDA pathways: ppGpp biosynthesis
KEGG pathways: Purine metabolism
MetaCyc pathways: ppGpp metabolism

Protein in Bacillus subtilis: yjbM (O31611), relA (O54408), ywaC (P39583) (yjbM (O31611): gene yjbM; relA (O54408): gene relA; ywaC (P39583): gene ywaC) [Kriel 2014]; yjbM (O31611) (gene yjbM) [Steinchen 2015]; relA (O54408) [Pausch 2020]
Reaction and mechanism in Bacillus subtilis: ATP + GTP = AMP + guanosine 3'-diphosphate 5'-triphosphate (the catalytic pathway of (p)ppGpp synthesis involves a sequentially ordered substrate binding, activation of ATP in a strained conformation, and transfer of diphosphate through a nucleophilic substitution (SN2) reaction. pppGpp, but not ppGpp, positively regulates the enzyme at an allosteric site) [Steinchen 2015]
Natural substrates and products in Bacillus subtilis: ATP + GTP -> AMP + guanosine 3'-diphosphate 5'-triphosphate [Kriel 2014, Steinchen 2015]; ATP + GDP -> AMP + guanosine 3'-diphosphate 5'-diphosphate [Steinchen 2015]; guanosine 3'-diphosphate 5'-diphosphate + H2O -> GDP + diphosphate [Steinchen 2015]; guanosine 3'-diphosphate 5'-triphosphate + H2O -> GTP + diphosphate [Steinchen 2015]
Substrates and products in Bacillus subtilis: the enzyme is bifunctional showing synthase activity forming ppGpp and pppGpp, and hydrolase activity with the two compounds resulting in formation of GTP or GDP and diphosphate [Steinchen 2015]
Cofactors in Bacillus subtilis: ATP [Kriel 2014]; ATP (binding structure analysis, overview) [Steinchen 2015]
Metals and ions in Bacillus subtilis: Mg2+ (required) [Kriel 2014]; Mg2+ (required, binding structure analysis, overview) [Steinchen 2015]
KM in Bacillus subtilis: alarmone synthesis in SAS1 proceeds in a highly cooperative manner [Steinchen 2015]; 1.2 mM for GDP (pH 7.5, 37°C, recombinant enzyme) [Steinchen 2015]; 1.7 mM for GTP (pH 7.5, 37°C, recombinant enzyme) [Steinchen 2015]; 2 mM for guanosine 3'-diphosphate 5'-triphosphate (pH 7.5, 37°C, recombinant enzyme) [Steinchen 2015]; 3 mM for guanosine 3'-diphosphate 5'-diphosphate (pH 7.5, 37°C, recombinant enzyme) [Steinchen 2015]
Function in Bacillus subtilis: malfunction (GTP dysregulation in Bacillus subtilis cells lacking (p)ppGpp results in phenotypic amino acid auxotrophy and failure to adapt to nutrient downshift and regulate biosynthesis genes. Loss of the (p)ppGpp synthetase activity results in a failure of Bacillus subtilis to grow on minimal medium and causes the requirement for valine, leucine, isoleucine, threonine, and methionine, and a weaker requirement for arginine, histidine, and tryptophan addition) [Kriel 2014]; physiological function (guanosine 3'-diphosphate 5'-triphosphate, (p)ppGpp, synthesis is required for amino acid prototrophy) [Kriel 2014]; evolution (the enzyme belongs to the RSH superfamily, which controls concentrations of the alarmones (p)ppGpp (guanosine penta- or tetra-phosphate)) [Steinchen 2015]; mechanism and allosteric regulation of the highly cooperative enzyme from Bacillus subtilis, overview. Analysis of the catalytic mechanism of (p)ppGpp synthesis by oligomeric and highly cooperative small alarmone synthetase 1 (SAS1) at atomic resolution, structural and biochemical analysis reveals that only pppGpp, but not ppGpp, positively affects the activity of the enzyme [Steinchen 2015]; physiological function (guanosine tetraphosphate (ppGpp) and guanosine pentaphosphate (pppGpp), collectively termed (p)ppGpp, act as alarmones that globally reprogram cellular physiology during various stress conditions. Enzymes of the RelA/SpoT homology (RSH) family synthesize (p)ppGpp by transferring diphosphate from ATP to GDP or GTP. ppGpp and pppGpp execute different functional roles) [Steinchen 2015]; physiological function (the Rel holoenzyme consists of the N-terminal hydrolase and synthetase domains, followed by its regulatory C-terminal domain consisting of the TGS, AH, RIS, and ACT domains. Removal of the TGS and AH subdomains leads to a pronounced increase in (p)ppGpp synthesis and a corresponding decrease in (p)ppGpp hydrolysis. Rel forms homodimers, which appear to control the interaction with deacylated-tRNA, but not the enzymatic activity of Rel) [Pausch 2020]
Expression in Bacillus subtilis: down-regulated (the transcription factor CodY represses the ywaA operon, overview) [Kriel 2014]; up-regulated (CodY-independent activation of transcription of the ywaA operon, overview) [Kriel 2014]
Variants in Bacillus subtilis: D264G (site-directed mutagenesis, the mutation specifically abolishes (p)ppGpp synthetase activity without affecting other potential functions of the protein. Loss of the (p)ppGpp synthetase activity results in failure to grow on minimal medium and requirement for valine, leucine, isoleucine, threonine, and methionine, and a weaker requirement for arginine, histidine, and tryptophan addition) [Kriel 2014]; D72G (site-directed mutagenesis, the mutation specifically abolishes (p)ppGpp synthetase activity without affecting other potential functions of the protein. Loss of the (p)ppGpp synthetase activity results in failure to grow on minimal medium and requirement for valine, leucine, isoleucine, threonine, and methionine, and a weaker requirement for arginine, histidine, and tryptophan addition) [Kriel 2014]; D87G (site-directed mutagenesis, the mutation specifically abolishes (p)ppGpp synthetase activity without affecting other potential functions of the protein. Loss of the (p)ppGpp synthetase activity results in failure to grow on minimal medium and requirement for valine, leucine, isoleucine, threonine, and methionine, and a weaker requirement for arginine, histidine, and tryptophan addition) [Kriel 2014]; generation of strain JDW1464 (relAD264G ywaCD87GyjbMD72G) by substituting a conserved aspartic acid residue in each of the three (p)ppGpp synthetases, corresponding to D264 in RelA, D87 in YwaC, and D72 in YjbM, with glycine [Kriel 2014]; E324V (inactive in (p)ppGpp synthesis) [Pausch 2020]; G283E (mutation is located at the interface of synthesis domain and TGS domain. Mutant is deregulated, showing high (p)ppGpp synthetic and reduced (p)ppGpp hydrolytic activity) [Pausch 2020]; Y279E (mutation is located at the interface of synthesis domain and TGS domain. Mutant is inactive in (p)ppGpp synthesis in vitro, but not in vivo) [Pausch 2020]
Subunits in Bacillus subtilis: homotetramer (domain structure and three-dimensional homology modelling, sequence comparisons, crystal structure analysis, overview) [Steinchen 2015]
pH optimum in Bacillus subtilis: 7.5 (assay at) [Steinchen 2015]
Temperature optimum in Bacillus subtilis: 37 °C (assay at) [Steinchen 2015]
Crystal structure in Bacillus subtilis: purified enzyme in presence of ATP and GTP, 1 week, X-ray diffraction structure determination and analysis at 2.94 A resolution [Steinchen 2015]; nucleotide-free Rel has an elongated conformation in which the TGS domain contacts the synthesis domain by an interface involving alpha-helix 14 and beta strands 7/8 of the synthesis and TGS domains, respectively [Pausch 2020]
Cloning in Bacillus subtilis: gene relA, recombinant expression of wild-type and mutant enzymes in Escherichia coli [Kriel 2014]; gene yjbM, recombinant expression of wild-type and mutant enzymes in Escherichia coli [Kriel 2014]; gene ywaC, recombinant expression of wild-type and mutant enzymes in Escherichia coli [Kriel 2014]; gene yjbM, recombinant expression of His-tagged enzyme in Escherichia coli strain BL21(DE3) [Steinchen 2015]
Purification in Bacillus subtilis: recombinant His-tagged enzyme from Escherichia coli strain BL21(DE3) by nickel affinity chromatography and gel filtration [Steinchen 2015]
Names used in Bacillus subtilis: (p)ppGpp synthase [Kriel 2014]; ATP:GTP 3'-pyrophosphotransferase [Kriel 2014]; ppGpp synthase I [Kriel 2014]; RelA [Kriel 2014, Pausch 2020]; SAS 1 [Kriel 2014]; SAS 2 [Kriel 2014]; small alarmone synthase 1 [Kriel 2014]; small alarmone synthase 2 [Kriel 2014]; YjbM [Kriel 2014, Steinchen 2015]; YwaC [Kriel 2014]; (p)ppGpp synthetase [Steinchen 2015]; alarmone synthetase [Steinchen 2015]; SAS1 [Steinchen 2015]; small alarmone synthetase 1 [Steinchen 2015]

Protein in Mycobacterium tuberculosis: studied in [Avarbock 2005]; relA (P9WHG9) (gene relA) [Weiss 2013]
Natural substrates and products in Mycobacterium tuberculosis: ATP + GTP <=> AMP + guanosine 5'-triphosphate 3'-diphosphate [Avarbock 2005]; ATP + GDP -> AMP + guanosine 3'-diphosphate 5'-diphosphate [Weiss 2013]; ATP + GTP -> AMP + guanosine 3'-diphosphate 5'-triphosphate [Weiss 2013]; guanosine 3'-diphosphate 5'-diphosphate + H2O -> GDP + diphosphate [Weiss 2013]; guanosine 3'-diphosphate 5'-triphosphate + H2O -> GTP + diphosphate [Weiss 2013]; the enzyme transfers a diphosphate from ATP to GDP or GTP to synthesize guanosine 3'-diphosphate 5'-diphosphate (ppGpp) and guanosine 3'-diphosphate 5'-triphosphate (pppGpp), respectively. Enzyme RelMtb also encodes a second, distinct catalytic domain that hydrolyzes (p)ppGpp into diphosphate and GDP or GTP [Weiss 2013]
Cofactors in Mycobacterium tuberculosis: ATP [Weiss 2013]
Metals and ions in Mycobacterium tuberculosis: Mg2+ (the optimal concentration for pppGpp synthesis is approximately equal to the total concentration of nucleotide substrates([ATP] + [GTP])) [Avarbock 2005]; Mn2+ (the optimal concentration for pppGpp synthesis is approximately one-half of the total concentration of nucleotide substrates([ATP] + [GTP])) [Avarbock 2005]; Mg2+ (required) [Weiss 2013]
KM in Mycobacterium tuberculosis: 0.33 mM for GTP (full length enzyme + tRNA + ribosomes + poly(U)) [Avarbock 2005]; 0.67 mM for GTP (fragment 1-394 + tRNA) [Avarbock 2005]; 0.67 mM for GTP (fragment 1-394 + tRNA + ribosomes + poly(U)) [Avarbock 2005]; 0.67 mM for GTP (fragment 1-394 monomer) [Avarbock 2005]; 0.7 mM for GTP (full length enzyme + tRNA) [Avarbock 2005]; 0.78 mM for GTP (fragment 87-394) [Avarbock 2005]; 0.78 mM for GTP (fragment 87-394 + tRNA) [Avarbock 2005]; 0.78 mM for GTP (fragment 87-394 + tRNA + ribosomes + poly(U)) [Avarbock 2005]; 1.36 mM for GTP (full length enzyme) [Avarbock 2005]
kcat in Mycobacterium tuberculosis: 0.4 s-1 for GTP (full length enzyme) [Avarbock 2005]; 0.4 s-1 for GTP (full length enzyme + tRNA) [Avarbock 2005]; 0.47 s-1 for GTP (fragment 87-394) [Avarbock 2005]; 0.47 s-1 for GTP (fragment 87-394 + tRNA) [Avarbock 2005]; 0.47 s-1 for GTP (fragment 87-394 + tRNA + ribosomes + poly(U)) [Avarbock 2005]; 0.66 s-1 for GTP (fragment 1-394 + tRNA) [Avarbock 2005]; 0.66 s-1 for GTP (fragment 1-394 + tRNA + ribosomes + poly(U)) [Avarbock 2005]; 0.66 s-1 for GTP (fragment 1-394 monomer) [Avarbock 2005]; 8.4 s-1 for GTP (full length enzyme + tRNA + ribosomes + poly(U)) [Avarbock 2005]
Specific activity in Mycobacterium tuberculosis: 0.00021 µmol/min/mg (mol of PPi/s/mol of enzyme, fragment 1-181) [Avarbock 2005]; 0.027 µmol/min/mg (mol of PPi/s/mol of enzyme, fragment 1-394 monomer) [Avarbock 2005]; 0.028 µmol/min/mg (mol of PPi/s/mol of enzyme, full length enzyme) [Avarbock 2005]; 0.03 µmol/min/mg (mol of PPi/s/mol of enzyme, fragment 1-203) [Avarbock 2005]
Function in Mycobacterium tuberculosis: malfunction (Mycobacterium tuberculosis strains expressing the synthetase-dead RelMtb H344Y mutant do not persist in mice. Deletion of a second predicted (p)ppGpp synthetase has no effect on pathogenesis, demonstrating. Expression of an allele encoding the hydrolase-dead RelMtb mutant, RelMtb H80A, decreases the growth rate of Mycobacterium tuberculosis and changes the colony morphology of the bacteria. RelMtb H80A expression during acute or chronic Mycobacterium tuberculosis infection in mice is lethal to the infecting bacteria. Phenotypes, overview) [Weiss 2013]; physiological function (in Mycobacterium tuberculosis, the stringent response to amino acid starvation is mediated by the enzyme Rel (RelMtb), which transfers a diphosphate from ATP to GDP or GTP to synthesize guanosine 3'-diphosphate 5'-diphosphate (ppGpp) and guanosine 3'-diphosphate 5'-triphosphate (pppGpp), respectively. (p)ppGpp then influences numerous metabolic processes. RelMtb also encodes a second, distinct catalytic domain that hydrolyzes (p)ppGpp into diphosphate and GDP or GTP. RelMtb is required for chronic Mycobacterium tuberculosis infection in C57BL/6 mice. The RelMtb (p)ppGpp synthetase activity is required for maintaining bacterial titers during chronic infection, RelMtb is the major contributor to (p)ppGpp production during infection, RelMtb (p)ppGpp hydrolase activity is essential for acute and chronic infection of mice) [Weiss 2013]
Variants in Mycobacterium tuberculosis: C633A (20fold decrease in activity) [Avarbock 2005]; D632A (3.5fold decrease in activity) [Avarbock 2005]; D81A (loss of hydrolytic activity with retention of synthesis) [Avarbock 2005]; G241E (loss of synthetic activity and retention of hydrolysis) [Avarbock 2005]; H344Y (loss of synthetic activity and retention of hydrolysis) [Avarbock 2005]; H80A (loss of hydrolytic activity with retention of synthesis) [Avarbock 2005]; fragments 1-203 (22.7 kDa) and 1-181 (20.1 kDa) possess hydrolytic activity but are incapable of synthesis activity, fragment 1-156 (17.3 kDa) is not capable of either synthesis or hydolytic activity, relative acticity of fragment 1-181 decreases approximately 130fold compared to that of the wild type, fragment 87-394 (35.1 kDa) has only synthesis activity, fragment 1-394 (44.6 kDa) and 1-450 are capable of synthesis and hydrolysis, the trimer state of fragment 1-394 appears to be a catalytically less efficient state than the monomer state, fragment 395-738 is devoid of any activity [Avarbock 2005]; H344Y (site-directed mutagenesis, the mutant enzyme shows no synthase activity) [Weiss 2013]; H80A (site-directed mutagenesis, the mutant enzyme shows no hydrolase activity) [Weiss 2013]
Subunits in Mycobacterium tuberculosis: trimer (3 * 82000, gel filtration, calculated from OD280) [Avarbock 2005]
Molecular weight in Mycobacterium tuberculosis: 82000 Da (full-length enzyme, calculated from OD280) [Avarbock 2005]; 240000 Da (full-length enzyme, gel filtration) [Avarbock 2005]; 245000 Da (full-length enzyme, calculated from amino acid sequence) [Avarbock 2005]
Cloning in Mycobacterium tuberculosis: expression in Escherichia coli and Mycobacterium smegmatis [Avarbock 2005]
Names used in Mycobacterium tuberculosis: (p)ppGpp synthetase/hydrolase [Avarbock 2005]; RelMtb protein [Avarbock 2005]; (p)ppGpp synthetase [Weiss 2013]; Rel [Weiss 2013]; RelA [Weiss 2013]; RelMtb [Weiss 2013]

Protein in Escherichia coli: studied in [Justesen 1986, Metzger 1988, Payoe 2011]; MRE 600 [Knutsson Jenvert 2005]; spoT (P0AG24) (bifunctional (p)ppGpp synthase/hydrolase SpoT, catalyzes reactions of EC 2.7.6.5 and EC 3.1.7.2) [Fernandez-Coll 2018]; relA (P0AG20) [Arenz 2016]
Natural substrates and products in Escherichia coli: ATP + GTP -> AMP + guanosine 3'-diphosphate 5'-triphosphate [Metzger 1988]; responsible for the synthesis of guanosine 3',5'-bisdiphosphate during stringent response to amino acid starvation [Metzger 1988]; ATP + GTP <=> AMP + guanosine 5'-triphosphate 3'-diphosphate [Knutsson Jenvert 2005]
Substrates and products in Escherichia coli: ATP + GDP -> AMP + guanosine 3'-diphosphate 5'-diphosphate (preferred substrate) [Justesen 1986]; ATP + GTP -> AMP + guanosine 3'-diphosphate 5'-triphosphate [Justesen 1986]; ATP + GTP -> AMP + guanosine 3'-diphosphate 5'-triphosphate (RelA-mediated guanosine 3'-diphosphate 5'-triphosphate synthesis requires the presence of an uncharged tRNAVal in the A-Site of a mRNA programmed ribosome) [Payoe 2011]
Metals and ions in Escherichia coli: Mg2+ (the magnesium concentration also affects the binding states of the tRNAs on the ribosome) [Knutsson Jenvert 2005]
Activators (+) in Escherichia coli: ethanol (little activity unless activated either by a complex of 70S ribosomes, mRNA and uncharged tRNA or by a solvent like ethanol at approximately 20%) [Justesen 1986]; little activity unless activated either by a complex of 70S ribosomes, mRNA and uncharged tRNA or by a solvent like ethanol at approximately 20% [Justesen 1986]; mRNA (little activity unless activated either by a complex of 70S ribosomes, mRNA and uncharged tRNA or by a solvent like ethanol at approximately 20%) [Justesen 1986]; addition of template, unacylated tRNA and ribosomes to the activity assay stimulates SF 30fold when using optimal conditions, activity of SF increases threefold in the presence of twice salt-washed tight-couple ribosomes and twofold in the presence of reassociated ribosomes compared to the endogenous activity of the enzyme [Knutsson Jenvert 2005]; unacylated tRNA (in the ribosomal amino-acyl site (A-site)) [Knutsson Jenvert 2005]; ribosome complexes formed with tight binding tRNAVal stimulate enzyme activity at lower concentrations than that required for ribosome complexes formed with the weaker binding tRNAPhe [Payoe 2011]
Inhibitors (-) in Escherichia coli: micrococcin (ribosome-dependent activity) [Knutsson Jenvert 2005]; tetracycline (endogenous diphoyphoryl transferase activity; ribosome-dependent activity) [Knutsson Jenvert 2005]; Thiostrepton (ribosome-dependent activity) [Knutsson Jenvert 2005]; viomycin (ribosome-dependent activity) [Knutsson Jenvert 2005]
Function in Escherichia coli: physiological function (the level of ppGpp controls the length of diauxic lag via control of the level of acetyl phosphate) [Fernandez-Coll 2018]
Variants in Escherichia coli: E319Q (mutant lacks (p)ppGpp synthase activity but retains hydrolase activity) [Fernandez-Coll 2018]
Molecular weight in Escherichia coli: 83860 Da (deduced from nucleotide sequence) [Metzger 1988]
Stability in Escherichia coli: the purified SF is stored in the freezer, at a concentration of 1.0 mg/ml in 20% (v/v) glycerol, without forming a precipitate or loss of activity [Knutsson Jenvert 2005]
Crystal structure in Escherichia coli: cryo-EM structure of RelA in complex with the Escherichia coli 70S ribosome with an average resolution of 3.7 A. RelA adopts an open conformation, where the C-terminal domain is intertwined around an A/T-like tRNA within the intersubunit cavity of the ribosome and the N-terminal domain extends into the solvent [Arenz 2016]
Cloning in Escherichia coli: expression in Escherichia coli BL21(DE3) [Knutsson Jenvert 2005]; expressed in Escherichia coli BL21 cells [Payoe 2011]
Purification in Escherichia coli: affinity-chromatography and precipitation [Knutsson Jenvert 2005]; HiTrap column chromatography [Payoe 2011]
Names used in Escherichia coli: ATP:GTP pyrophosphoryl transferase [Knutsson Jenvert 2005]; SF [Knutsson Jenvert 2005]; stringent factor [Knutsson Jenvert 2005]; (p)ppGpp synthetase [Payoe 2011]; RelA [Payoe 2011, Arenz 2016]

Protein in Brevibacillus brevis: ATCC 8185 [Sy 1976]
Substrates and products in Brevibacillus brevis: 2'-methyl-ATP + GTP -> 2'-methyl-AMP + guanosine 3'-diphosphate 5'-triphosphate [Sy 1976]; 8-bromo-ATP + GTP -> 8-bromo-AMP + guanosine 3'-diphosphate 5'-triphosphate [Sy 1976]; ATP + GDP -> AMP + guanosine 3'-diphosphate 5'-diphosphate (preferred substrate; product: i.e ppGpp) [Sy 1976]; ATP + GTP -> AMP + guanosine 3'-diphosphate 5'-triphosphate (product: i.e. pppGpp) [Sy 1976]; ATP + guanosine 5'-tetraphosphate -> AMP + guanosine 3'-diphosphate 5'-tetraphosphate [Sy 1976]; ATP + ITP -> AMP + inosine 3'-diphosphate 5'-triphosphate [Sy 1976]; dATP + GTP -> dAMP + guanosine 3'-diphosphate 5'-triphosphate [Sy 1976]; no substrate: 5'(beta,gamma-imino)triphosphate, 1,N6-ethyladenosine triphosphate, no diphosphate acceptors: ATP, UTP, CTP, dGTP, dGDP, 2'-O-methyl-GDP, 7-methyl-GDP [Sy 1976]
Metals and ions in Brevibacillus brevis: Mg2+ (required as a counter-ion for the nucleoside substrate, excess of Mg2+ is inhibitory) [Sy 1976]; Mn2+ (can partially replace Mg2+ in activation) [Sy 1976]
Inhibitors (-) in Brevibacillus brevis: adenosine 5'-(beta,gamma-Imino)triphosphate [Sy 1976]; dGDP [Sy 1976]; dGTP [Sy 1976]; Mg2+ (required as a counter ion for the nucleoside substrate, excess of Mg2+ is inhibitory) [Sy 1976]
KM in Brevibacillus brevis: 0.14 mM for GDP (30°C, pH 8.1) [Sy 1976]; 0.62 mM for ATP (cosubstrate GDP, pH 8.1, 30°C) [Sy 1976]; 0.71 mM for ATP (cosubstrate GTP, pH 8.1, 30°C) [Sy 1976]; 0.77 mM for GTP (30°C, pH 8.1) [Sy 1976]
Molecular weight in Brevibacillus brevis: 55000 Da (sucrose density gradient centrifugation) [Sy 1976]

Protein in Francisella tularensis subsp. tularensis: relA (Q5NEV0) (gene relA or FTT_1508c) [Wilkinson 2015]
Natural substrates and products in Francisella tularensis subsp. tularensis: ATP + GTP -> AMP + guanosine 3'-diphosphate 5'-triphosphate [Wilkinson 2015]
Substrates and products in Francisella tularensis subsp. tularensis: ATP + GTP -> AMP + guanosine 3'-diphosphate 5'-triphosphate (high degree of specificity for GTP as a pyrophosphate acceptor, with no measurable turnover for GDP) [Wilkinson 2015]
Cofactors in Francisella tularensis subsp. tularensis: ATP [Wilkinson 2015]
Metals and ions in Francisella tularensis subsp. tularensis: Mg2+ (required) [Wilkinson 2015]
Activators (+) in Francisella tularensis subsp. tularensis: guanosine-5',3'-dibisphosphate (ppGpp, potential allosteric regulator, activates the enzyme with an EC50 of 0.060 mM) [Wilkinson 2015]; activation of Francisella tularensis RelA by stalled ribosomal complexes formed with ribosomes purified from Escherichia coli MRE600, and significantly weaker activation with ribosomes isolated from Francisella philomiragia [Wilkinson 2015]
KM in Francisella tularensis subsp. tularensis: steady-state kinetic analysis, saturation activity curves best fit a sigmoidal function, the kinetic profile can result from allosteric regulation, overview [Wilkinson 2015]; 0.259-0.344 mM for ATP (pH 8.0, 30°C, recombinant enzyme) [Wilkinson 2015]; 0.801-1.024 mM for GTP (pH 8.0, 30°C, recombinant enzyme) [Wilkinson 2015]
Function in Francisella tularensis subsp. tularensis: evolution (the enzyme RelA belongs to the RSH superfamily, also comprising members such as RelA/SpoT homologue, (p)ppGpp synthetase I, SpoT, and (p)ppGpp synthetase II. The RSH enzyme family controls concentrations of the alarmones (p)ppGpp (guanosine penta- or tetra-phosphate)) [Wilkinson 2015]
Subunits in Francisella tularensis subsp. tularensis: homodimer (2 * 74000, recombinant His-tagged enzyme, SDS-PAGE) [Wilkinson 2015]
Molecular weight in Francisella tularensis subsp. tularensis: 74000 Da [Wilkinson 2015]; 128000 Da (recombinant His-tagged enzyme, gel filtration) [Wilkinson 2015]; 148000 Da (about, sequence calculation) [Wilkinson 2015]
pH optimum in Francisella tularensis subsp. tularensis: 8 (assay at) [Wilkinson 2015]
Temperature optimum in Francisella tularensis subsp. tularensis: 30 °C (assay at) [Wilkinson 2015]
Cloning in Francisella tularensis subsp. tularensis: gene relA, recombinant expression of His-tagged enzyme in Escherichia coli strain BL21 (DE3) pLysS [Wilkinson 2015]
Purification in Francisella tularensis subsp. tularensis: recombinant His-tagged enzyme from Escherichia coli strain BL21 (DE3) pLysS by nickel affinity chromatography and gel filtration [Wilkinson 2015]
Names used in Francisella tularensis subsp. tularensis: RelA [Wilkinson 2015]

Protein in Streptomyces antibioticus: 2 enzyme forms: GPS I; GPS II [Jones 1994a]; 2 enzyme forms: GPS I [Jones 1994b]; pnp (Q53597) [Jones 1996]
Reaction and mechanism in Streptomyces antibioticus: ATP + GTP = AMP + guanosine 3'-diphosphate 5'-triphosphate (bifunctional enzyme, additionally has polynucleotide phosphorylase activities) [Jones 1996]
Substrates and products in Streptomyces antibioticus: ATP + GTP -> AMP + guanosine 3'-diphosphate 5'-triphosphate [Jones 1994a, Jones 1994b, Jones 1996]
Activators (+) in Streptomyces antibioticus: methanol (maximal stimulation of GPSI by 20% v/v) [Jones 1994b]; no activation by ribosomes [Jones 1994b]; GPS I can be activated by incubation with crude mycelial extract, activation is partially inhibited by the inclusion of trypsin inhibitor in reaction mixture [Jones 1994b]; mRNA (synthetic, e.g. poly(U), stimulates, level of stimulation is greater in presence of RNA and poly(U) together than with either RNA alone, no activation by ribosomes) [Jones 1994b]; tRNA (uncharged or charged, stimulation, level of stimulation is greater in presence of RNA and poly(U) together than with either RNA alone) [Jones 1994b]; Trypsin (incubation with low levels of trypsin activates) [Jones 1994b]; dCDP (slightly stimulates synthesis of guanosine 3'-diphosphate 5'-triphosphate, inhibits polynucleotide phosphorylase activities of enzyme) [Jones 1996]
Specific activity in Streptomyces antibioticus: 1.14 µmol/min/mg [Jones 1994a]
Source tissue in Streptomyces antibioticus: mycelium [Jones 1994a, Jones 1994b]
Subunits in Streptomyces antibioticus: monomer (1 * 47000, GPS II, produced by proteolysis of the larger 88000 MW form, denaturing PAGE, 1 * 88000, GPS I, denaturing PAGE) [Jones 1994a]
Molecular weight in Streptomyces antibioticus: 47000 Da (1 * 47000, GPS II, produced by proteolysis of the larger 88000 MW form, denaturing PAGE, 1 * 88000, GPS I, denaturing PAGE) [Jones 1994a]; 88000 Da (1 * 47000, GPS II, produced by proteolysis of the larger 88000 MW form, denaturing PAGE, 1 * 88000, GPS I, denaturing PAGE) [Jones 1994a]
Temperature optimum in Streptomyces antibioticus: 37 °C (assay at) [Jones 1994b]

Protein in Staphylococcus aureus: studied in [Gruendling 2006, Wood 2019]; ywaC (W8U368) (bifunctional (p)ppGpp synthase/hydrolase SpoT, catalyzes reactions of EC 2.7.6.5 and EC 3.1.7.2) [Gratani 2018]; W8TMV6 [Manav 2018]
Substrates and products in Staphylococcus aureus: ATP + GTP -> AMP + guanosine 3'-diphosphate 5'-triphosphate [Manav 2018]
Metals and ions in Staphylococcus aureus: Iron (structure shows an iron-binding site at the dimer interface) [Manav 2018]; Zinc (structure shows a putative Zn2x04-binding site) [Manav 2018]
Inhibitors (-) in Staphylococcus aureus: guanosine 3'-diphosphate 5'-diphosphate [Manav 2018]; guanosine 3'-diphosphate 5'-triphosphate (product inhibition) [Manav 2018]
IC50 in Staphylococcus aureus: 0.045 mM for guanosine 3'-diphosphate 5'-diphosphate (37°C, pH not specified in the publication) [Manav 2018]; 0.098 mM for guanosine 3'-diphosphate 5'-triphosphate (37°C, pH not specified in the publication) [Manav 2018]
Function in Staphylococcus aureus: physiological function in vivo, under relaxed conditions, as well as in vitro, the C-terminal regulatory domain CTD inhibits synthetase activity but is not required for hydrolase activity. Under stringent conditions, the CTD is essential for (p)ppGpp synthesis. A mutant lacking the CTD exhibits net hydrolase activity when expressed in Staphylococcus aureus but net (p)ppGpp synthetase activity when expressed in Escherichia coli. The conserved TGS and DC motifs within the CTD are required for correct stringent response, whereas the conserved ACT motif is dispensable. The enzyme primarily exists in a synthetase-off/hydrolase-on state Staphylococcus aureus [Gratani 2018]; physiological function ((p)ppGpp synthetase interacts with both GTPase Era and DEAD-box RNA helicase CshA, influences the enzymatic activity of Era and CshA and is important for rRNA processing) [Wood 2019]
Localisation in Staphylococcus aureus: ribosome the C-terminal domain interacts with the ribosome, which is largely dependent on the TGS motif [Gratani 2018]
Crystal structure in Staphylococcus aureus: structures of RelP in pre-catalytic state (bound to GTP and adenosine 5'-(alpha,beta-methylene)triphosphate), and post-catalytic state (bound to pppGpp). RelP forms a tetramer, but unlike RelQ (SAS1), it is strongly inhibited by both pppGpp and ppGpp and is insensitive to inhibition by RNA. The active site pocket is formed mainly by the beta-strands and the loops beta1/alpha2,alpha3/beta2, and beta3/beta4 in addition to two small helices, alpha2 and alpha5. pppGpp adopts different conformations inside the two active sites (chains A and B) of the dimer [Manav 2018]
Names used in Staphylococcus aureus: GTP pyrophosphokinase [Gruendling 2006]; (p)ppGpp synthetase [Manav 2018]; RelP [Manav 2018]

References:
[Sy 1976] Sy, J.; Akers, H. Purification and properties of guanosine 5,3-polyphosphate synthetase from Bacillus brevis (1976), Biochemistry, 15, 4399-4403.
[Justesen 1986] Justesen, J.; Lund, T.; Skou Pedersen, F.; Kjeldgaard, N.O. The physiology of stringent factor (ATP:GTP 3-diphosphotransferase) in Escherichia coli (1986), Biochimie, 68, 715-722.
[Jones 1994a] Jones, G.H. Purification and properties of ATP:GTP 3-pyrophosphotransferase (guanosine pentaphosphate synthetase) from Streptomyces antibioticus (1994), J. Bacteriol., 176, 1475-1481.
[Jones 1994b] Jones, G.H. Activation of ATP:GTP 3-pyrophosphotransferase (guanosine pentaphosphate synthetase) in Streptomyces antibioticus (1994), J. Bacteriol., 176, 1482-1487.
[Metzger 1988] Metzger, S.; Dror, I.B.; Aizenman, E.; Schreiber, G.; Toone, M.; Friesen, J.D.; Cashel, M.; Glaser, G. The nucleotide sequence and characterization of the relA gene of Escherichia coli (1988), J. Biol. Chem., 263, 15699-15704.
[Jones 1996] Jones, G.H.; Bibb, M.J. Guanosine pentaphosphate synthetase from Streptomyces antibioticus is also a polynucleotide phosphorylase (1996), J. Bacteriol., 178, 4281-4288.
[Avarbock 2005] Avarbock, A.; Avarbock, D.; Teh, J.S.; Buckstein, M.; Wang, Z.m.; Rubin, H. Functional Regulation of the Opposing (p)ppGpp Synthetase/Hydrolase Activities of RelMtb from Mycobacterium tuberculosis (2005), Biochemistry, 44, 9913-9923.
[Knutsson Jenvert 2005] Knutsson Jenvert, R.M.; Holmberg Schiavone, L. Characterization of the tRNA and ribosome-dependent pppGpp-synthesis by recombinant stringent factor from Escherichia coli (2005), FEBS J., 272, 685-695.
[Gruendling 2006] Gruendling, A.; Missiakas, D.M.; Schneewind, O. Staphylococcus aureus mutants with increased lysostaphin resistance (2006), J. Bacteriol., 188, 6286-6297.
[Payoe 2011] Payoe, R.; Fahlman, R. Dependence of rela-mediated (p)ppGpp formation on tRNA identity (2011), Biochemistry, 50, 3075-3083.
[Wilkinson 2015] Wilkinson, R.C.; Batten, L.E.; Wells, N.J.; Oyston, P.C.; Roach, P.L. Biochemical studies on Francisella tularensis RelA in (p)ppGpp biosynthesis (2015), Biosci. Rep., 35, e00268.
[Weiss 2013] Weiss, L.A.; Stallings, C.L. Essential roles for Mycobacterium tuberculosis Rel beyond the production of (p)ppGpp (2013), J. Bacteriol., 195, 5629-5638.
[Kriel 2014] Kriel, A.; Brinsmade, S.R.; Tse, J.L.; Tehranchi, A.K.; Bittner, A.N.; Sonenshein, A.L.; Wang, J.D. GTP dysregulation in Bacillus subtilis cells lacking (p)ppGpp results in phenotypic amino acid auxotrophy and failure to adapt to nutrient downshift and regulate biosynthesis genes (2014), J. Bacteriol., 196, 189-201.
[Steinchen 2015] Steinchen, W.; Schuhmacher, J.S.; Altegoer, F.; Fage, C.D.; Srinivasan, V.; Linne, U.; Marahiel, M.A.; Bange, G. Catalytic mechanism and allosteric regulation of an oligomeric (p)ppGpp synthetase by an alarmone (2015), Proc. Natl. Acad. Sci. USA, 112, 13348-13353.
[Fernandez-Coll 2018] Fernandez-Coll, L.; Cashel, M. Contributions of SpoT hydrolase, SpoT synthetase, and RelA synthetase to carbon source diauxic growth transitions in Escherichia coli (2018), Front. Microbiol., 9, 1802 .
[Gratani 2018] Gratani, F.; Horvatek, P.; Geiger, T.; Borisova, M.; Mayer, C.; Grin, I.; Wagner, S.; Steinchen, W.; Bange, G.; Velic, A.; Macek, B.; Wolz, C. Regulation of the opposing (p)ppGpp synthetase and hydrolase activities in a bifunctional RelA/SpoT homologue from Staphylococcus aureus (2018), PLoS Genet., 14, e1007514 .
[Pausch 2020] Pausch, P.; Abdelshahid, M.; Steinchen, W.; Schaefer, H.; Gratani, F.; Freibert, S.; Wolz, C.; Turgay, K.; Wilson, D.; Bange, G. Structural basis for regulation of the opposing (p)ppGpp synthetase and hydrolase within the stringent response orchestrator rel (2020), Cell Rep., 32, 108157 .
[Manav 2018] Manav, M.; Beljantseva, J.; Bojer, M.; Tenson, T.; Ingmer, H.; Hauryliuk, V.; Brodersen, D. Structural basis for (p)ppGpp synthesis by the Staphylococcus aureus small alarmone synthetase RelP (2018), J. Biol. Chem., 293, 3254-3264 .
[Arenz 2016] Arenz, S.; Abdelshahid, M.; Sohmen, D.; Payoe, R.; Starosta, A.L.; Berninghausen, O.; Hauryliuk, V.; Beckmann, R.; Wilson, D.N. The stringent factor RelA adopts an open conformation on the ribosome to stimulate ppGpp synthesis (2016), Nucleic Acids Res., 44, 6471-6481 .
[Wood 2019] Wood, A.; Irving, S.; Bennison, D.; Corrigan, R. The (p)ppGpp-binding GTPase era promotes rRNA processing and cold adaptation in Staphylococcus aureus (2019), PLoS Genet., 15, e1008346 .